Automatic matches of the figure's words to Homo sapiens gene names (unchecked): KMO, KYNU, ACMSD, QPRT
Automatic matches of the figure's words to Mus musculus gene names (unchecked): Kmo, Kynu, Acmsd, Qprt

Caption: A schematic diagram of the kynurenine pathway.
Paper: Kynurenine Pathway Metabolites in Humans: Disease and Healthy States. Yiquan Chen, et al. Int J Tryptophan Res. 2009;2:1-19. PMC3195227, F1
Pathway figure: A schematic diagram of the kynurenine pathway
